Organism: Rattus norvegicus
Source: PhosphoSitePlus regulatory sites

Modified sites with a known effect (4):
- Y9 phosphorylation: ARTTSQLyDAVPIQS | function: enzymatic activity, induced | process: translation, altered; cell adhesion, altered | note: Induces fibronectin expression and deposition and increases AngII mesangial cell hypertrophy | PMID 18559349
- S244 phosphorylation: SKQARANsFVGTAQY | domain Pkinase | function: enzymatic activity, induced | PMID 11570885
- Y376 phosphorylation: SEDDEDCyGNYDNLL | function: enzymatic activity, induced | process: translation, altered; cell adhesion, altered | note: Induces fibronectin expression and deposition and increases AngII mesangial cell hypertrophy | PMID 18559349
- Y379 phosphorylation: DEDCYGNyDNLLSQF | function: enzymatic activity, induced | process: translation, altered; cell adhesion, altered | note: Induces fibronectin expression and deposition and increases AngII mesangial cell hypertrophy | PMID 18559349

Protein: Pdpk1 (3-phosphoinositide dependent protein kinase-1)
Protein type: EC 2.7.11.1; KINASE; Kinase, protein; Nuclear receptor co-regulator; Protein kinase, AGC; Protein kinase, Ser/Thr (non-receptor)
UniProt: O55173
